One subsystem of hp26695 (BioModels MODEL2404260001), a genome-scale metabolic model of an unnamed organism: 5 reactions and 7 genes.
The model assigns no subsystems; reactions are grouped by the KEGG pathway of their KEGG reaction, so a group may be only a fragment of its pathway.

1. Acetyl-CoA C-acetyltransferase, EC 2.3.1.9
   2 Acetyl-CoA ⇌ Acetoacetyl-CoA + CoA  (cytosol)
   Genes: HP0690

2. Acetyl-CoA carboxylase, EC 6.4.1.2
   Bicarbonate + Acetyl-CoA + ATP C10H12N5O13P3 → Malonyl CoA + ADP C10H12N5O10P2 + H+ + Phosphate  (cytosol)
   Genes: accA [HP0557] and accD [HP0950] and HP0371 and HP0370

3. Propionate kinase, EC 2.7.2.1, 2.7.2.15
   Propanoyl phosphate + ADP C10H12N5O10P2 ⇌ ATP C10H12N5O13P3 + Propionate (n-C3:0)  (cytosol)
   Genes: HP0903

4. 2 HydroxybutyrateNAD oxidoreductase, EC 1.1.1.27
   2 Hydroxybutyrate + 2 NAD+ → 2-Oxobutanoate + 2 NADH  (cytosol)

5. Pyruvate ferredoxin oxidoreductase, EC 1.2.7.1, 1.2.7.2
   2-Oxobutanoate + CoA + 2 Oxidized ferredoxin ⇌ Propanoyl-CoA + CO2 + 2 Reduced ferredoxin + H+  (cytosol)
   Genes: HP1108

Subsystem: Propanoate metabolism